Disease: Severe congenital liver disease
KEGG disease H02730
Category: Digestive system disease

Severe congenital liver disease (SCOLIV) is a multisystemic syndrome characterized by severe neonatal liver cirrhosis. The recessive loss-of-function mutations in FOCAD cause this disease. It has been suggested that FOCAD deficiency impairs the SKI mRNA surveillance pathway by reducing levels of the SKIC2 and SKIC3, two important components of the SKI complex.

Genes
  FOCAD (focadhesin)

Classification
  Human diseases in ICD-11 classification > 19 Certain conditions originating in the perinatal period > Digestive system disorders of fetus or newborn > KB8Y  Other specified digestive system disorders of fetus or newborn

Cross-references
  ICD-11: KB8Y
  ICD-10: K72.0
  OMIM: 619991

References
  Moreno Traspas R et al. Loss of FOCAD, operating via the SKI messenger RNA surveillance pathway, causes a pediatric syndrome with liver cirrhosis. Nat Genet 54:1214-1226 (2022) doi:10.1038/s41588-022-01120-0
  Shao J. Discovery of FOCAD: An Important Gene in Liver Cirrhosis. Glob Med Genet 9:263-264 (2022) doi:10.1055/s-0042-1758351
